2R-HYDROPEROXY-FATTY-ACIDS (cpd21989) in ModelSEED biochemistry

formula C2H2O4R, charge -1; SMILES *[C@@H](OO)C(=O)[O-]

Synonyms: a (2R)-2-hydroperoxyfatty acid; a (2R)-2-hydroperoxy fatty acid

MetaCyc 2R-HYDROPEROXY-FATTY-ACIDS; ChEBI 147340

Formed in:
- O2 + CPD66-39 <=> 2R-HYDROPEROXY-FATTY-ACIDS (rxn23889, EC 1.13.11.-)
- O2 + Haloacetate <=> H+ + 2R-HYDROPEROXY-FATTY-ACIDS (rxn55479)
- O2 + Fatty-Acids <=> 2R-HYDROPEROXY-FATTY-ACIDS (rxn59565)
Consumed in:
- H+ + 2R-HYDROPEROXY-FATTY-ACIDS <=> H2O + CO2 + Fatty-Aldehydes (rxn23890)
- 2R-HYDROPEROXY-FATTY-ACIDS <=> 2R-HYDROXY-FATTY-ACIDS (rxn23891)
- H+ + 2R-HYDROPEROXY-FATTY-ACIDS <=> H2O + CO2 + RCHO (rxn56534)
- 2R-HYDROPEROXY-FATTY-ACIDS + Donor-H2 <=> H2O + (R)-2-Hydroxyacid + Acceptor (rxn57486)